phomopsin A biosynthetic gene cluster (FunBGCs FBGC00493)

Organism: Phomopsis leptostromiformis ATCC 26115
Core enzymes: RiPP PP

Genes, in cluster order
- phomC (BDA39134.1; 189 aa, +): cupin domain-containing protein PhomC
- phomD (BDA39135.1; 469 aa, +): transcription factor PhomD
- phomT (BDA39136.1; 595 aa, -): major facilitator superfamily transporter PhomT
- phomE (BDA39137.1; 410 aa, -): FAD-dependent monooxygenase PhomE
- phomF (BDA39138.1; 293 aa, +): short-chain dehydrogenase/reductase PhomF
- phomYa (BDA39139.1; 262 aa, +): DUF3328 protein PhomYa
- phomP1 (BDA39140.1; 721 aa, -): peptidase PhomP1
- phomYb (BDA39141.1; 251 aa, +): DUF3328 protein PhomYb
- phomA (BDA39142.1; 172 aa, -): phomopsin proprotein PhomA
- phomR (BDA39143.1; 639 aa, -): transcription factor PhomR
- phomO (BDA39144.1; 1561 aa, +): ABC transporter PhomO
- phomM (BDA39145.1; 387 aa, -): methyltransferase PhomM
- phomB (BDA39146.1; 342 aa, +): hypothetical protein PhomB
- phomP2 (BDA39147.1; 839 aa, -): oligopeptide transporter PhomP2
- phomYc (BDA39148.1; 256 aa, +): DUF3328 protein PhomYc
- phomQ1 (BDA39149.1; 389 aa, -): tyrosinase PhomQ1
- phomQ2 (BDA39150.1; 391 aa, +): tyrosinase PhomQ2
- phomYd (BDA39151.1; 301 aa, +): DUF3328 protein PhomYd
- phomYe (BDA39152.1; 285 aa, +): DUF3328 protein PhomYe
- phomG (BDA39153.1; 733 aa, +): peptidase PhomG

References: PMID 34608734, PMID 26979951, doi:10.1002/anie.202111076